MNXR186780: reaction in the MetaNetX namespace

Reaction: 3 H(+) (MNXM1) + itatartarate (MNXM819137) = O2 (MNXM735438) + 2-Hydroxyparaconate (MNXM814665)
Mass and charge balanced.
Compounds:
- H(+) (MNXM1; mnx:PROTON), H, charge 1, SMILES [H+]
- itatartarate (MNXM819137; metacycM:CPD-21503), C5H3O7, charge -3, SMILES O=C([O-])CC(O)(C(=O)[O-])C(=O)[O-]
- O2 (MNXM735438; chebi:15379), O2, charge 0, SMILES O=O
- 2-Hydroxyparaconate (MNXM814665; keggC:C21632), C5H6O5, charge 0, SMILES O=C1CC(O)(C(=O)O)CO1
EC numbers: 1.13.11.M10

The same reaction in each source database:
- MetaCyc RXN-19904: 2-hydroxyparaconate + dioxygen => itatartarate + 2 H+
- ModelSEED rxn46272: O2 + 2-hydroxyparaconate = 2 H+ + itatartarate
